ide (ZFIN:ZDB-GENE-070410-85)
Organism: Danio rerio
Type: Gene Ontology causal activity model

Annotated activities:
- ide acts causally upstream of or within pancreas regeneration [PMID 26963759]
- ide acts causally upstream of or within type B pancreatic cell development [PMID 26963759]
- ide acts causally upstream of or within endocrine pancreas development [PMID 26963759]